Type: protein
Organism: Homo sapiens

Curated causal relations that act on it:
1. Ub:E2 (complex: E2 conjugating enzyme, Ubiquitin) up-regulates the activity of [this protein] by ubiquitination.
  Evidence (PMID 34199813; Homo sapiens): The ubiquitination process is mediated sequentially by three classes of enzymes consisting of a Ub-activating enzyme E1, a Ub-conjugating enzyme E2, and a Ub ligase E3. Ub is first activated by E1 in an adenosine 5′-triphosphate (ATP)-dependent manner t

Regulated entity: TRIM64C
Identifier: A6NLI5
Protein name: Tripartite motif-containing protein 64C